Diacylglycerol kinases
Organism: Homo sapiens
Source: HGNC, mainclass

Members (10):
- DGKA, DGKB, DGKD, DGKE, DGKG, DGKH, DGKI, DGKK, DGKQ, DGKZ